Cyclin-dependent kinase 2 (CDK2, UniProt P24941)

Organism: Homo sapiens
EC: 2.7.11.22

Function:
Serine/threonine-protein kinase involved in the control of the cell cycle; essential for meiosis, but dispensable for mitosis. Phosphorylates CTNNB1, USP37, p53/TP53, NPM1, CDK7, RB1, BRCA2, MYC, NPAT, EZH2. Triggers duplication of centrosomes and DNA. Acts at the G1-S transition to promote the E2F transcriptional program and the initiation of DNA synthesis, and modulates G2 progression; controls the timing of entry into mitosis/meiosis by controlling the subsequent activation of cyclin B/CDK1 by phosphorylation, and coordinates the activation of cyclin B/CDK1 at the centrosome and in the nucleus. Crucial role in orchestrating a fine balance between cellular proliferation, cell death, and DNA repair in human embryonic stem cells (hESCs). Activity of CDK2 is maximal during S phase and G2; activated by interaction with cyclin E during the early stages of DNA synthesis to permit G1-S transition, and subsequently activated by cyclin A2 (cyclin A1 in germ cells) during the late stages of DNA replication to drive the transition from S phase to mitosis, the G2 phase. EZH2 phosphorylation promotes H3K27me3 maintenance and epigenetic gene silencing. Phosphorylates CABLES1 (By similarity). Cyclin E/CDK2 prevents oxidative stress-mediated Ras-induced senescence by phosphorylating MYC. Involved in G1-S phase DNA damage checkpoint that prevents cells with damaged DNA from initiating mitosis; regulates homologous recombination-dependent repair by phosphorylating BRCA2, this phosphorylation is low in S phase when recombination is active, but increases as cells progress towards mitosis. In response to DNA damage, double-strand break repair by homologous recombination a reduction of CDK2-mediated BRCA2 phosphorylation. Phosphorylation of RB1 disturbs its interaction with E2F1. NPM1 phosphorylation by cyclin E/CDK2 promotes its dissociates from unduplicated centrosomes, thus initiating centrosome duplication. Cyclin E/CDK2-mediated phosphorylation of NPAT at G1-S transition and until prophase stimulates the NPAT-mediated activation of histone gene transcription during S phase. Required for vitamin D-mediated growth inhibition by being itself inactivated. Involved in the nitric oxide- (NO) mediated signaling in a nitrosylation/activation-dependent manner. USP37 is activated by phosphorylation and thus triggers G1-S transition. CTNNB1 phosphorylation regulates insulin internalization. Phosphorylates FOXP3 and negatively regulates its transcriptional activity and protein stability (By similarity). Phosphorylates CDK2AP2 (PubMed:12944431).

Regulation:
[Cyclin-dependent kinase 2:Proliferating cell nuclear antigen:G1/S-specific cyclin-E1] activates (+) [Retinoblastoma-associated protein:Transcription factor E2F1]